phospholipid remodeling (phosphatidylcholine, yeast)

Organisms with evidence: Arabidopsis thaliana, Saccharomyces cerevisiae, Saccharomyces cerevisiae S288C
Source: MetaCyc

Reaction steps:
1. a phosphatidylcholine + a 1,2-diacyl-sn-glycerol => a triacyl-sn-glycerol + a 1-acyl-sn-glycero-3-phosphocholine (EC 2.3.1.158; RXN-1641)
   enzyme: phospholipid:diacylglycerol acyltransferase, gene not recorded
   enzyme: phospholipid:diacylglycerol acyltransferase [Arabidopsis thaliana], encoded by AT5G13640 (At5g13640)
   enzyme: phospholipid: lyso-phosphatidylcholine acyltransferase [Saccharomyces cerevisiae], encoded by TAZ1 (YPR140W)
   follows step 2
2. palmitoyl-CoA + 1-palmitoyl-sn-glycero-3-phosphocholine <=> 1,2-dipalmitoyl-sn-glycero-3-phosphocholine + coenzyme A (EC 2.3.1.23; RXN-15066)
   enzyme: lyso-phosphatidylcholine acyltransferase [Saccharomyces cerevisiae], encoded by TAZ1 (YPR140W); activated by a phospholipid; inhibited by Zn2+, 1-palmitoyl-sn-glycero-3-phosphocholine
   enzyme: acyl-CoA:lyso-phosphatidylcholine acyltransferase [Saccharomyces cerevisiae], encoded by ALE1 (YOR175C); inhibited by Zn2+
   enzyme: acyl-CoA:lyso-phosphatidylcholine acyltransferase [Saccharomyces cerevisiae], encoded by ALE1 (A9EDP4)
   follows step 3
3. 1,2-dipalmitoyl-sn-glycero-3-phosphocholine + H2O => 1-palmitoyl-sn-glycero-3-phosphocholine + palmitate + H+ (EC 3.1.1.4; RXN-15065)
   enzyme: phospholipase A2 [Saccharomyces cerevisiae], encoded by TGL4 (YKR089C)

Genes (4): AT5G13640, TAZ1, ALE1, TGL4

Identifier: PWY-7416
Pathway class: Phosphatidylcholine Biosynthesis
Linked pathways: 1,2-dipalmitoyl-sn-glycero-3-phosphocholine -> phosphatidylcholine biosynthesis V
Expected taxonomic range: Eukaryota
